Pathway figure: Metallothioneins regulate the adipogenic differentiation of 3T3-L1 cells via the insulin signaling pathway
Paper: Metallothioneins regulate the adipogenic differentiation of 3T3-L1 cells via the insulin signaling pathway. Yoshito Kadota, et al. PLoS One. 2017;12(4):e0176070. PMC5398611, F9

Caption: The adipogenic differentiation of 3T3-L1 preadipocytes into adipocytes is induced with differentiation-inducing medium (DIM) containing insulin, dexamethasone (DEX), and IBMX. ROS activate insulin/Akt signaling and promote mitotic clonal expansion. Metallothioneins (MTs), which are induced by DEX treatment, may regulate insulin-Akt signaling by scavenging the ROS. IR, insulin receptor; GR, glucocorticoid receptor.
